protein adenylyltransferase
Rhea reaction RHEA:58120

Enzyme classification: EC 2.7.7.108, protein adenylyltransferase
Equation: L-seryl-[protein] + ATP = 3-O-(5'-adenylyl)-L-seryl-[protein] + diphosphate
Participants:
- L-seryl-[protein]: GENERIC:9863; reactive part L-serine residue (CHEBI:29999)
- ATP [ATP(4−)]: CHEBI:30616; formula C10H12N5O13P3, charge -4; SMILES Nc1ncnc2c1ncn2[C@@H]1O[C@H](COP(=O)([O-])OP(=O)([O-])OP(=O)([O-])[O-])[C@@H](O)[C@H]1O
- 3-O-(5'-adenylyl)-L-seryl-[protein]: GENERIC:15073; reactive part 3-O-adenylyl-L-serine residue (CHEBI:142516)
- diphosphate [diphosphate(3−)]: CHEBI:33019; formula HO7P2, charge -3; SMILES O=P([O-])([O-])OP(=O)([O-])O
Reaction SMILES (left to right): *N[C@@H](CO)C(*)=O.NC1=NC=NC2=C1N=CN2[C@@H]1O[C@H](COP(=O)([O-])OP(=O)([O-])OP(=O)([O-])[O-])[C@@H](O)[C@H]1O>>*N[C@@H](COP(=O)([O-])OC[C@H]1O[C@@H](N2C=NC3=C2N=CN=C3N)[C@H](O)[C@@H]1O)C(*)=O.O=P([O-])([O-])OP(=O)([O-])O
Status: approved, chemically balanced.
Gene Ontology function: GO:0070733 AMPylase activity

Enzymes curated in Swiss-Prot (257 proteins, 257 organisms):
- Escherichia coli (strain K12): selO, Protein nucleotidyltransferase SelO (P77649; physiological direction left-to-right; experimental; PMID:30270044, PMID:32966796)
- Homo sapiens (Human): SELENOO, Protein adenylyltransferase SelO, mitochondrial (Q9BVL4; physiological direction left-to-right; experimental; PMID:30270044)
- Aeromonas hydrophila subsp. hydrophila (strain ATCC 7966 / DSM 30187 / BCRC 13018 / CCUG 14551 / JCM 1027 / KCTC 2358 / NCIMB 9240 / NCTC 8049): ydiU, Protein nucleotidyltransferase YdiU (A0KQK0; by sequence model)
- Aeromonas salmonicida (strain A449): ydiU, Protein nucleotidyltransferase YdiU (A4SHK8; by sequence model)
- Agrobacterium fabrum (strain C58 / ATCC 33970) (Agrobacterium tumefaciens (strain C58)): ydiU, Protein nucleotidyltransferase YdiU (Q8UGU0; by sequence model)
- Albidiferax ferrireducens (strain ATCC BAA-621 / DSM 15236 / T118) (Rhodoferax ferrireducens): ydiU, Protein nucleotidyltransferase YdiU (Q21VU1; by sequence model)
- Alcanivorax borkumensis (strain ATCC 700651 / DSM 11573 / NCIMB 13689 / SK2): ydiU, Protein nucleotidyltransferase YdiU (Q0VLS6; by sequence model)
- Aliivibrio fischeri (strain ATCC 700601 / ES114) (Vibrio fischeri): ydiU, Protein nucleotidyltransferase YdiU (Q5E3Y2; by sequence model)
- Aliivibrio fischeri (strain MJ11) (Vibrio fischeri): ydiU, Protein nucleotidyltransferase YdiU (B5FG68; by sequence model)
- Aliivibrio salmonicida (strain LFI1238) (Vibrio salmonicida (strain LFI1238)): ydiU, Protein nucleotidyltransferase YdiU (B6EIM5; by sequence model)
- Alkalilimnicola ehrlichii (strain ATCC BAA-1101 / DSM 17681 / MLHE-1): ydiU, Protein nucleotidyltransferase YdiU (Q0A9T9; by sequence model)
- Alkaliphilus metalliredigens (strain QYMF): ydiU, Protein nucleotidyltransferase YdiU (A6TPX1; by sequence model)
- Anoxybacillus flavithermus (strain DSM 21510 / WK1): ydiU, Protein nucleotidyltransferase YdiU (B7GIH1; by sequence model)
- Aromatoleum aromaticum (strain DSM 19018 / LMG 30748 / EbN1) (Azoarcus sp. (strain EbN1)): ydiU, Protein nucleotidyltransferase YdiU (Q5NYD9; by sequence model)
- Azoarcus olearius: ydiU, Protein nucleotidyltransferase YdiU (A1K5T6; by sequence model)
- Azotobacter vinelandii (strain DJ / ATCC BAA-1303): ydiU, Protein nucleotidyltransferase YdiU (C1DHP3; by sequence model)
- Bacillus anthracis: ydiU, Protein nucleotidyltransferase YdiU (Q81YI0; by sequence model)
- Bacillus anthracis (strain A0248): ydiU, Protein nucleotidyltransferase YdiU (C3P3V9; by sequence model)
- Bacillus anthracis (strain CDC 684 / NRRL 3495): ydiU, Protein nucleotidyltransferase YdiU (C3LAB5; by sequence model)
- Bacillus cereus (strain 03BB102): ydiU, Protein nucleotidyltransferase YdiU (C1EME8; by sequence model)
- Bacillus cereus (strain AH187): ydiU, Protein nucleotidyltransferase YdiU (B7HZ82; by sequence model)
- Bacillus cereus (strain AH820): ydiU, Protein nucleotidyltransferase YdiU (B7JH71; by sequence model)
- Bacillus cereus (strain ATCC 10987 / NRS 248): ydiU, Protein nucleotidyltransferase YdiU (Q733Y5; by sequence model)
- Bacillus cereus (strain ATCC 14579 / DSM 31 / CCUG 7414 / JCM 2152 / NBRC 15305 / NCIMB 9373 / NCTC 2599 / NRRL B-3711): ydiU, Protein nucleotidyltransferase YdiU (Q813A5; by sequence model)
- Bacillus cereus (strain B4264): ydiU, Protein nucleotidyltransferase YdiU (B7H8P4; by sequence model)
- Bacillus cereus (strain G9842): ydiU, Protein nucleotidyltransferase YdiU (B7IQN3; by sequence model)
- Bacillus cereus (strain Q1): ydiU, Protein nucleotidyltransferase YdiU (B9ITN8; by sequence model)
- Bacillus cereus (strain ZK / E33L): ydiU, Protein nucleotidyltransferase YdiU (Q637V9; by sequence model)
- Bacillus cytotoxicus (strain DSM 22905 / CIP 110041 / 391-98 / NVH 391-98): ydiU, Protein nucleotidyltransferase YdiU (A7GQQ6; by sequence model)
- Bacillus mycoides (strain KBAB4) (Bacillus weihenstephanensis): ydiU, Protein nucleotidyltransferase YdiU (A9VNN2; by sequence model)
- Bacillus thuringiensis (strain Al Hakam): ydiU, Protein nucleotidyltransferase YdiU (A0RGR8; by sequence model)
- Bacillus thuringiensis subsp. konkukian (strain 97-27): ydiU, Protein nucleotidyltransferase YdiU (Q6HFT0; by sequence model)
- Bordetella avium (strain 197N): ydiU, Protein nucleotidyltransferase YdiU (Q2KYJ8; by sequence model)
- Bordetella bronchiseptica (strain ATCC BAA-588 / NCTC 13252 / RB50) (Alcaligenes bronchisepticus): ydiU, Protein nucleotidyltransferase YdiU (Q7WKJ9; by sequence model)
- Bordetella parapertussis (strain 12822 / ATCC BAA-587 / NCTC 13253): ydiU, Protein nucleotidyltransferase YdiU (Q7W954; by sequence model)
- Bordetella pertussis (strain Tohama I / ATCC BAA-589 / NCTC 13251): ydiU, Protein nucleotidyltransferase YdiU (Q7VZ47; by sequence model)
- Bordetella petrii (strain ATCC BAA-461 / DSM 12804 / CCUG 43448 / CIP 107267 / Se-1111R): ydiU, Protein nucleotidyltransferase YdiU (A9IT50; by sequence model)
- Bradyrhizobium diazoefficiens (strain JCM 10833 / BCRC 13528 / IAM 13628 / NBRC 14792 / USDA 110): ydiU, Protein nucleotidyltransferase YdiU (Q89MQ0; by sequence model)
- Bradyrhizobium sp. (strain BTAi1 / ATCC BAA-1182): ydiU, Protein nucleotidyltransferase YdiU (A5EIE5; by sequence model)
- Bradyrhizobium sp. (strain ORS 278): ydiU, Protein nucleotidyltransferase YdiU (A4YTC3; by sequence model)
- Brevibacillus brevis (strain 47 / JCM 6285 / NBRC 100599): ydiU, Protein nucleotidyltransferase YdiU (C0ZD92; by sequence model)
- Burkholderia ambifaria (strain ATCC BAA-244 / DSM 16087 / CCUG 44356 / LMG 19182 / AMMD) (Burkholderia cepacia (strain AMMD)): ydiU, Protein nucleotidyltransferase YdiU (Q0BEH1; by sequence model)
- Burkholderia ambifaria (strain MC40-6): ydiU, Protein nucleotidyltransferase YdiU (B1YRN5; by sequence model)
- Burkholderia cenocepacia (strain ATCC BAA-245 / DSM 16553 / LMG 16656 / NCTC 13227 / J2315 / CF5610) (Burkholderia cepacia (strain J2315)): ydiU, Protein nucleotidyltransferase YdiU (B4EBK8; by sequence model)
- Burkholderia cenocepacia (strain HI2424): ydiU, Protein nucleotidyltransferase YdiU (A0K832; by sequence model)
- Burkholderia lata (strain ATCC 17760 / DSM 23089 / LMG 22485 / NCIMB 9086 / R18194 / 383): ydiU, Protein nucleotidyltransferase YdiU (Q39FG3; by sequence model)
- Burkholderia mallei (strain ATCC 23344): ydiU, Protein nucleotidyltransferase YdiU (Q62JM7; by sequence model)
- Burkholderia mallei (strain NCTC 10229): ydiU, Protein nucleotidyltransferase YdiU (A2SBI7; by sequence model)
- Burkholderia multivorans (strain ATCC 17616 / 249): ydiU, Protein nucleotidyltransferase YdiU (A9AJS7; by sequence model)
- Burkholderia orbicola (strain AU 1054): ydiU, Protein nucleotidyltransferase YdiU (Q1BH70; by sequence model)
- Burkholderia orbicola (strain MC0-3): ydiU, Protein nucleotidyltransferase YdiU (B1JTT5; by sequence model)
- Burkholderia pseudomallei (strain 1106a): ydiU, Protein nucleotidyltransferase YdiU (A3NW79; by sequence model)
- Burkholderia pseudomallei (strain 1710b): ydiU, Protein nucleotidyltransferase YdiU (Q3JRF1; by sequence model)
- Burkholderia pseudomallei (strain K96243): ydiU, Protein nucleotidyltransferase YdiU (Q63V22; by sequence model)
- Burkholderia thailandensis (strain ATCC 700388 / DSM 13276 / CCUG 48851 / CIP 106301 / E264): ydiU, Protein nucleotidyltransferase YdiU (Q2SWN8; by sequence model)
- Burkholderia vietnamiensis (strain G4 / LMG 22486) (Burkholderia cepacia (strain R1808)): ydiU, Protein nucleotidyltransferase YdiU (A4JEZ0; by sequence model)
- Cereibacter sphaeroides (strain ATCC 17023 / DSM 158 / JCM 6121 / CCUG 31486 / LMG 2827 / NBRC 12203 / NCIMB 8253 / ATH 2.4.1.) (Rhodobacter sphaeroides): ydiU, Protein nucleotidyltransferase YdiU (Q3J3V1; by sequence model)
- Cereibacter sphaeroides (strain ATCC 17025 / ATH 2.4.3) (Rhodobacter sphaeroides): ydiU, Protein nucleotidyltransferase YdiU (A4WTS8; by sequence model)
- Cereibacter sphaeroides (strain ATCC 17029 / ATH 2.4.9) (Rhodobacter sphaeroides): ydiU, Protein nucleotidyltransferase YdiU (A3PII0; by sequence model)
- Cereibacter sphaeroides (strain KD131 / KCTC 12085) (Rhodobacter sphaeroides): ydiU, Protein nucleotidyltransferase YdiU (B9KQ40; by sequence model)
- Chromobacterium violaceum (strain ATCC 12472 / DSM 30191 / JCM 1249 / CCUG 213 / NBRC 12614 / NCIMB 9131 / NCTC 9757 / MK): ydiU, Protein nucleotidyltransferase YdiU (Q7NX94; by sequence model)
- Chromohalobacter israelensis (strain ATCC BAA-138 / DSM 3043 / CIP 106854 / NCIMB 13768 / 1H11) (Chromohalobacter salexigens): ydiU, Protein nucleotidyltransferase YdiU (Q1QUL6; by sequence model)
- Clostridium beijerinckii (strain ATCC 51743 / NCIMB 8052) (Clostridium acetobutylicum): ydiU, Protein nucleotidyltransferase YdiU (A6LWD4; by sequence model)
- Clostridium botulinum (strain 657 / Type Ba4): ydiU, Protein nucleotidyltransferase YdiU (C3KTA3; by sequence model)
- Clostridium botulinum (strain ATCC 19397 / Type A): ydiU, Protein nucleotidyltransferase YdiU (A7FT79; by sequence model)
- Clostridium botulinum (strain Alaska E43 / Type E3): ydiU, Protein nucleotidyltransferase YdiU (B2V536; by sequence model)
- Clostridium botulinum (strain Eklund 17B / Type B): ydiU, Protein nucleotidyltransferase YdiU (B2TJM9; by sequence model)
- Clostridium botulinum (strain Hall / ATCC 3502 / NCTC 13319 / Type A): ydiU, Protein nucleotidyltransferase YdiU (A5I133; by sequence model)
- Clostridium botulinum (strain Kyoto / Type A2): ydiU, Protein nucleotidyltransferase YdiU (C1FKS1; by sequence model)
- Clostridium botulinum (strain Langeland / NCTC 10281 / Type F): ydiU, Protein nucleotidyltransferase YdiU (A7GCN5; by sequence model)
- Clostridium botulinum (strain Loch Maree / Type A3): ydiU, Protein nucleotidyltransferase YdiU (B1KZF5; by sequence model)
- Clostridium botulinum (strain Okra / Type B1): ydiU, Protein nucleotidyltransferase YdiU (B1IJ78; by sequence model)
- Clostridium perfringens (strain 13 / Type A): ydiU, Protein nucleotidyltransferase YdiU (Q06373; by sequence model)
- Clostridium perfringens (strain ATCC 13124 / DSM 756 / JCM 1290 / NCIMB 6125 / NCTC 8237 / Type A): ydiU, Protein nucleotidyltransferase YdiU (Q0TV32; by sequence model)
- Clostridium perfringens (strain SM101 / Type A): ydiU, Protein nucleotidyltransferase YdiU (Q0SWV5; by sequence model)
- Colwellia psychrerythraea (strain 34H / ATCC BAA-681) (Vibrio psychroerythus): ydiU, Protein nucleotidyltransferase YdiU (Q47WD4; by sequence model)
- Corynebacterium efficiens (strain DSM 44549 / YS-314 / AJ 12310 / JCM 11189 / NBRC 100395): ydiU, Protein nucleotidyltransferase YdiU (Q8FP92; by sequence model)
- Corynebacterium glutamicum (strain ATCC 13032 / DSM 20300 / JCM 1318 / BCRC 11384 / CCUG 27702 / LMG 3730 / NBRC 12168 / NCIMB 10025 / NRRL B-2784 / 534): ydiU, Protein nucleotidyltransferase YdiU (Q8NP26; by sequence model)
- Corynebacterium glutamicum (strain R): ydiU, Protein nucleotidyltransferase YdiU (A4QF06; by sequence model)
- Cronobacter sakazakii (strain ATCC BAA-894) (Enterobacter sakazakii): ydiU, Protein nucleotidyltransferase YdiU (A7MNZ6; by sequence model)
- Cupriavidus metallidurans (strain ATCC 43123 / DSM 2839 / NBRC 102507 / CH34) (Ralstonia metallidurans): ydiU, Protein nucleotidyltransferase YdiU (Q1LM83; by sequence model)
- Cupriavidus pinatubonensis (strain JMP 134 / LMG 1197) (Cupriavidus necator (strain JMP 134)): ydiU, Protein nucleotidyltransferase YdiU (Q472B7; by sequence model)
- Cytophaga hutchinsonii (strain ATCC 33406 / DSM 1761 / CIP 103989 / NBRC 15051 / NCIMB 9469 / D465): ydiU, Protein nucleotidyltransferase YdiU (Q11T54; by sequence model)
- Danio rerio (Zebrafish) (Brachydanio rerio): selenoo1, Protein adenylyltransferase SelO-1, mitochondrial (Q1LVN8; by similarity)
- Dechloromonas aromatica (strain RCB): ydiU, Protein nucleotidyltransferase YdiU (Q478G7; by sequence model)
- Desulfotalea psychrophila (strain LSv54 / DSM 12343): ydiU, Protein nucleotidyltransferase YdiU (Q6AIT0; by sequence model)
- Dinoroseobacter shibae (strain DSM 16493 / NCIMB 14021 / DFL 12): ydiU, Protein nucleotidyltransferase YdiU (A8LHV2; by sequence model)
- Ectopseudomonas mendocina (strain ymp) (Pseudomonas mendocina): ydiU, Protein nucleotidyltransferase YdiU (A4XPR2; by sequence model)
- Enterobacter sp. (strain 638): ydiU, Protein nucleotidyltransferase YdiU (A4W9N5; by sequence model)
- Erwinia tasmaniensis (strain DSM 17950 / CFBP 7177 / CIP 109463 / NCPPB 4357 / Et1/99): ydiU, Protein nucleotidyltransferase YdiU (B2VEL5; by sequence model)
- Escherichia coli (strain 55989 / EAEC): ydiU, Protein nucleotidyltransferase YdiU (B7L6H9; by sequence model)
- Escherichia coli (strain ATCC 8739 / DSM 1576 / NBRC 3972 / NCIMB 8545 / WDCM 00012 / Crooks): ydiU, Protein nucleotidyltransferase YdiU (B1IQ50; by sequence model)
- Escherichia coli (strain K12 / DH10B): ydiU, Protein nucleotidyltransferase YdiU (B1XG13; by sequence model)
- Escherichia coli (strain K12 / MC4100 / BW2952): ydiU, Protein nucleotidyltransferase YdiU (C4ZYG8; by sequence model)
- Escherichia coli (strain SE11): ydiU, Protein nucleotidyltransferase YdiU (B6I8R1; by sequence model)
- Escherichia coli (strain SMS-3-5 / SECEC): ydiU, Protein nucleotidyltransferase YdiU (B1LE24; by sequence model)
- Escherichia coli (strain UTI89 / UPEC): ydiU, Protein nucleotidyltransferase YdiU (Q1RB89; by sequence model)
- Escherichia coli O127:H6 (strain E2348/69 / EPEC): ydiU, Protein nucleotidyltransferase YdiU (B7US45; by sequence model)
- Escherichia coli O139:H28 (strain E24377A / ETEC): ydiU, Protein nucleotidyltransferase YdiU (A7ZMH3; by sequence model)
- Escherichia coli O157:H7: ydiU, Protein nucleotidyltransferase YdiU (Q8X5W3; by sequence model)
- Escherichia coli O157:H7 (strain EC4115 / EHEC): ydiU, Protein nucleotidyltransferase YdiU (B5YPZ4; by sequence model)
- Escherichia coli O17:K52:H18 (strain UMN026 / ExPEC): ydiU, Protein nucleotidyltransferase YdiU (B7N544; by sequence model)
- Escherichia coli O1:K1 / APEC: ydiU, Protein nucleotidyltransferase YdiU (A1ABP2; by sequence model)
- Escherichia coli O45:K1 (strain S88 / ExPEC): ydiU, Protein nucleotidyltransferase YdiU (B7MAR7; by sequence model)
- Escherichia coli O6:H1 (strain CFT073 / ATCC 700928 / UPEC): ydiU, Protein nucleotidyltransferase YdiU (Q8FH30; by sequence model)
- Escherichia coli O6:K15:H31 (strain 536 / UPEC): ydiU, Protein nucleotidyltransferase YdiU (Q0THC2; by sequence model)
- Escherichia coli O7:K1 (strain IAI39 / ExPEC): ydiU, Protein nucleotidyltransferase YdiU (B7NTS5; by sequence model)
- Escherichia coli O81 (strain ED1a): ydiU, Protein nucleotidyltransferase YdiU (B7MVI5; by sequence model)
- Escherichia coli O9:H4 (strain HS): ydiU, Protein nucleotidyltransferase YdiU (A8A0P8; by sequence model)
- Escherichia fergusonii (strain ATCC 35469 / DSM 13698 / CCUG 18766 / IAM 14443 / JCM 21226 / LMG 7866 / NBRC 102419 / NCTC 12128 / CDC 0568-73): ydiU, Protein nucleotidyltransferase YdiU (B7LQ82; by sequence model)
- Exiguobacterium sp. (strain ATCC BAA-1283 / AT1b): ydiU, Protein nucleotidyltransferase YdiU (C4L4K4; by sequence model)
- Flavobacterium johnsoniae (strain ATCC 17061 / DSM 2064 / JCM 8514 / BCRC 14874 / CCUG 350202 / NBRC 14942 / NCIMB 11054 / UW101) (Cytophaga johnsonae): ydiU, Protein nucleotidyltransferase YdiU (A5FG48; by sequence model)
- Gemmatimonas aurantiaca (strain DSM 14586 / JCM 11422 / NBRC 100505 / T-27): ydiU, Protein nucleotidyltransferase YdiU (C1AED7; by sequence model)
- Geobacillus kaustophilus (strain HTA426): ydiU, Protein nucleotidyltransferase YdiU (Q5L2V9; by sequence model)
- Gloeobacter violaceus (strain ATCC 29082 / PCC 7421): ydiU, Protein nucleotidyltransferase YdiU (Q7NN18; by sequence model)
- Hahella chejuensis (strain KCTC 2396): ydiU, Protein nucleotidyltransferase YdiU (Q2SAE6; by sequence model)
- Halalkalibacterium halodurans (strain ATCC BAA-125 / DSM 18197 / FERM 7344 / JCM 9153 / C-125) (Bacillus halodurans): ydiU, Protein nucleotidyltransferase YdiU (Q9K5Z6; by sequence model)
- Herminiimonas arsenicoxydans: ydiU, Protein nucleotidyltransferase YdiU (A4G5V4; by sequence model)
- Hydrogenovibrio crunogenus (strain DSM 25203 / XCL-2) (Thiomicrospira crunogena): ydiU, Protein nucleotidyltransferase YdiU (Q31E14; by sequence model)
- Jannaschia sp. (strain CCS1): ydiU, Protein nucleotidyltransferase YdiU (Q28RE3; by sequence model)
- Klebsiella pneumoniae subsp. pneumoniae (strain ATCC 700721 / MGH 78578): ydiU, Protein nucleotidyltransferase YdiU (A6TAH1; by sequence model)
- Klebsiella variicola (strain 342) (Klebsiella pneumoniae): ydiU, Protein nucleotidyltransferase YdiU (B5XQE2; by sequence model)
- Lachnoclostridium phytofermentans (strain ATCC 700394 / DSM 18823 / ISDg) (Clostridium phytofermentans): ydiU, Protein nucleotidyltransferase YdiU (A9KM34; by sequence model)
- Maridesulfovibrio salexigens (strain ATCC 14822 / DSM 2638 / NCIMB 8403 / VKM B-1763) (Desulfovibrio salexigens): ydiU, Protein nucleotidyltransferase YdiU (C6C1K6; by sequence model)
- Marinomonas sp. (strain MWYL1): ydiU, Protein nucleotidyltransferase YdiU (A6VX63; by sequence model)
- Methylobacillus flagellatus (strain ATCC 51484 / DSM 6875 / VKM B-1610 / KT): ydiU, Protein nucleotidyltransferase YdiU (Q1H0D2; by sequence model)
- Methylococcus capsulatus (strain ATCC 33009 / NCIMB 11132 / Bath): ydiU, Protein nucleotidyltransferase YdiU (Q60B95; by sequence model)
- Methylorubrum extorquens (strain CM4 / NCIMB 13688) (Methylobacterium extorquens): ydiU, Protein nucleotidyltransferase YdiU (B7KWN1; by sequence model)
- Methylorubrum extorquens (strain PA1) (Methylobacterium extorquens): ydiU, Protein nucleotidyltransferase YdiU (A9W9J2; by sequence model)
- Methylorubrum populi (strain ATCC BAA-705 / NCIMB 13946 / BJ001) (Methylobacterium populi): ydiU, Protein nucleotidyltransferase YdiU (B1ZBT6; by sequence model)
- Moritella marina (Vibrio marinus): ydiU, Protein nucleotidyltransferase YdiU (Q9RA11; by sequence model)
- Mus musculus (Mouse): Selenoo, Protein adenylyltransferase SelO, mitochondrial (Q9DBC0; by similarity)
- Mycobacterium sp. (strain JLS): ydiU, Protein nucleotidyltransferase YdiU (A3Q868; by sequence model)
- Mycobacterium sp. (strain KMS): ydiU, Protein nucleotidyltransferase YdiU (A1UNS0; by sequence model)
- Mycobacterium sp. (strain MCS): ydiU, Protein nucleotidyltransferase YdiU (Q1B1D0; by sequence model)
- Mycolicibacterium paratuberculosis (strain ATCC BAA-968 / K-10) (Mycobacterium paratuberculosis): ydiU, Protein nucleotidyltransferase YdiU (Q73V62; by sequence model)
- Mycolicibacterium smegmatis (strain ATCC 700084 / mc(2)155) (Mycobacterium smegmatis): ydiU, Protein nucleotidyltransferase YdiU (A0QV47; by sequence model)
- Myxococcus xanthus (strain DK1622): ydiU, Protein nucleotidyltransferase YdiU (Q1DDZ9; by sequence model)
- Nitrobacter hamburgensis (strain DSM 10229 / NCIMB 13809 / X14): ydiU, Protein nucleotidyltransferase YdiU (Q1QJ74; by sequence model)
- Nitrobacter winogradskyi (strain ATCC 25391 / DSM 10237 / CIP 104748 / NCIMB 11846 / Nb-255): ydiU, Protein nucleotidyltransferase YdiU (Q3SU34; by sequence model)
- Nitrosococcus oceani (strain ATCC 19707 / BCRC 17464 / JCM 30415 / NCIMB 11848 / C-107): ydiU, Protein nucleotidyltransferase YdiU (Q3JD89; by sequence model)
- Nitrosospira multiformis (strain ATCC 25196 / NCIMB 11849 / C 71): ydiU, Protein nucleotidyltransferase YdiU (Q2Y8V8; by sequence model)
- Nostoc punctiforme (strain ATCC 29133 / PCC 73102): ydiU, Protein nucleotidyltransferase YdiU (B2J918; by sequence model)
- Nostoc sp. (strain PCC 7120 / SAG 25.82 / UTEX 2576): ydiU, Protein nucleotidyltransferase YdiU (Q8YT50; by sequence model)
- Paenarthrobacter aurescens (strain TC1): ydiU, Protein nucleotidyltransferase YdiU (A1R9J0; by sequence model)
- Paraburkholderia phytofirmans (strain DSM 17436 / LMG 22146 / PsJN) (Burkholderia phytofirmans): ydiU, Protein nucleotidyltransferase YdiU (B2T421; by sequence model)
- Paraburkholderia xenovorans (strain LB400): ydiU, Protein nucleotidyltransferase YdiU (Q13YZ6; by sequence model)
- Pectobacterium atrosepticum (strain SCRI 1043 / ATCC BAA-672) (Erwinia carotovora subsp. atroseptica): ydiU, Protein nucleotidyltransferase YdiU (Q6D646; by sequence model)
- Pectobacterium carotovorum subsp. carotovorum (strain PC1): ydiU, Protein nucleotidyltransferase YdiU (C6DKP3; by sequence model)
- Pelagibacter ubique (strain HTCC1062): ydiU, Protein nucleotidyltransferase YdiU (Q4FMU2; by sequence model)
- Photobacterium profundum (strain SS9): ydiU, Protein nucleotidyltransferase YdiU (Q6LQK3; by sequence model)
- Polaromonas sp. (strain JS666 / ATCC BAA-500): ydiU, Protein nucleotidyltransferase YdiU (Q12AE5; by sequence model)
- Pseudarthrobacter chlorophenolicus (strain ATCC 700700 / DSM 12829 / CIP 107037 / JCM 12360 / KCTC 9906 / NCIMB 13794 / A6) (Arthrobacter chlorophenolicus): ydiU, Protein nucleotidyltransferase YdiU (B8H9H0; by sequence model)
- Pseudoalteromonas atlantica (strain T6c / ATCC BAA-1087): ydiU, Protein nucleotidyltransferase YdiU (Q15NS9; by sequence model)
- Pseudoalteromonas translucida (strain TAC 125): ydiU, Protein nucleotidyltransferase YdiU (Q3IJ32; by sequence model)
- Pseudomonas aeruginosa (strain ATCC 15692 / DSM 22644 / CIP 104116 / JCM 14847 / LMG 12228 / 1C / PRS 101 / PAO1): ydiU, Protein nucleotidyltransferase YdiU (Q9HUE6; by sequence model)
- Pseudomonas aeruginosa (strain LESB58): ydiU, Protein nucleotidyltransferase YdiU (B7V3B6; by sequence model)
- Pseudomonas aeruginosa (strain UCBPP-PA14): ydiU, Protein nucleotidyltransferase YdiU (Q02EZ4; by sequence model)
- Pseudomonas entomophila (strain DSM 28517 / CCUG 61470 / CECT 7985 / L48): ydiU, Protein nucleotidyltransferase YdiU (Q1IG73; by sequence model)
- Pseudomonas fluorescens (strain ATCC BAA-477 / NRRL B-23932 / Pf-5): ydiU, Protein nucleotidyltransferase YdiU (Q4KJF3; by sequence model)
- Pseudomonas fluorescens (strain Pf0-1): ydiU, Protein nucleotidyltransferase YdiU (Q3KJ68; by sequence model)
- Pseudomonas fluorescens (strain SBW25): ydiU, Protein nucleotidyltransferase YdiU (C3KBV5; by sequence model)
- Pseudomonas paraeruginosa (strain DSM 24068 / PA7) (Pseudomonas aeruginosa (strain PA7)): ydiU, Protein nucleotidyltransferase YdiU (A6VDE4; by sequence model)
- Pseudomonas putida (strain ATCC 47054 / DSM 6125 / CFBP 8728 / NCIMB 11950 / KT2440): ydiU, Protein nucleotidyltransferase YdiU (Q88CW2; by sequence model)
- Pseudomonas putida (strain ATCC 700007 / DSM 6899 / JCM 31910 / BCRC 17059 / LMG 24140 / F1): ydiU, Protein nucleotidyltransferase YdiU (A5WAA1; by sequence model)
- Pseudomonas putida (strain GB-1): ydiU, Protein nucleotidyltransferase YdiU (B0KN22; by sequence model)
- Pseudomonas putida (strain W619): ydiU, Protein nucleotidyltransferase YdiU (B1J2K5; by sequence model)
- Pseudomonas savastanoi pv. phaseolicola (strain 1448A / Race 6) (Pseudomonas syringae pv. phaseolicola (strain 1448A / Race 6)): ydiU, Protein nucleotidyltransferase YdiU (Q48P81; by sequence model)
- Pseudomonas syringae pv. syringae (strain B728a): ydiU, Protein nucleotidyltransferase YdiU (Q4ZZ58; by sequence model)
- Pseudomonas syringae pv. tomato (strain ATCC BAA-871 / DC3000): ydiU, Protein nucleotidyltransferase YdiU (Q87VB1; by sequence model)
- Ralstonia nicotianae (strain ATCC BAA-1114 / GMI1000) (Ralstonia solanacearum): ydiU, Protein nucleotidyltransferase YdiU (Q8XYL0; by sequence model)
- Rhizobium etli (strain ATCC 51251 / DSM 11541 / JCM 21823 / NBRC 15573 / CFN 42): ydiU, Protein nucleotidyltransferase YdiU (Q2KAV8; by sequence model)
- Rhizobium etli (strain CIAT 652): ydiU, Protein nucleotidyltransferase YdiU (B3PTN1; by sequence model)
- Rhizobium johnstonii (strain DSM 114642 / LMG 32736 / 3841) (Rhizobium leguminosarum bv. viciae): ydiU, Protein nucleotidyltransferase YdiU (Q1MJK8; by sequence model)
- Rhizobium leguminosarum bv. trifolii (strain WSM2304): ydiU, Protein nucleotidyltransferase YdiU (B5ZUP2; by sequence model)
- Rhizobium meliloti (strain 1021) (Ensifer meliloti) (Sinorhizobium meliloti): ydiU, Protein nucleotidyltransferase YdiU (Q92RB2; by sequence model)
- Rhizobium rhizogenes (strain K84 / ATCC BAA-868) (Agrobacterium radiobacter): ydiU, Protein nucleotidyltransferase YdiU (B9JBH4; by sequence model)
- Rhodococcus jostii (strain RHA1): ydiU, Protein nucleotidyltransferase YdiU (Q0SJ74; by sequence model)
- Rhodopirellula baltica (strain DSM 10527 / NCIMB 13988 / SH1): ydiU, Protein nucleotidyltransferase YdiU (Q7UKT5; by sequence model)
- Rhodopseudomonas palustris (strain ATCC BAA-98 / CGA009): ydiU, Protein nucleotidyltransferase YdiU (Q6N5D5; by sequence model)
- Rhodopseudomonas palustris (strain BisB18): ydiU, Protein nucleotidyltransferase YdiU (Q215P8; by sequence model)
- Rhodopseudomonas palustris (strain BisB5): ydiU, Protein nucleotidyltransferase YdiU (Q135R4; by sequence model)
- Rhodopseudomonas palustris (strain HaA2): ydiU, Protein nucleotidyltransferase YdiU (Q2IX60; by sequence model)
- Rhodopseudomonas palustris (strain TIE-1): ydiU, Protein nucleotidyltransferase YdiU (B3Q9Q2; by sequence model)
- Roseobacter denitrificans (strain ATCC 33942 / OCh 114) (Erythrobacter sp. (strain OCh 114)) (Roseobacter denitrificans): ydiU, Protein nucleotidyltransferase YdiU (Q164E9; by sequence model)
- Ruegeria pomeroyi (strain ATCC 700808 / DSM 15171 / DSS-3) (Silicibacter pomeroyi): ydiU, Protein nucleotidyltransferase YdiU (Q5LQK9; by sequence model)
- Ruegeria sp. (strain TM1040) (Silicibacter sp.): ydiU, Protein nucleotidyltransferase YdiU (Q1GI57; by sequence model)
- Saccharophagus degradans (strain 2-40 / ATCC 43961 / DSM 17024): ydiU, Protein nucleotidyltransferase YdiU (Q21HQ5; by sequence model)
- Salmonella agona (strain SL483): ydiU, Protein nucleotidyltransferase YdiU (B5F7F0; by sequence model)
- Salmonella arizonae (strain ATCC BAA-731 / CDC346-86 / RSK2980): ydiU, Protein nucleotidyltransferase YdiU (A9MEQ9; by sequence model)
- Salmonella choleraesuis (strain SC-B67): ydiU, Protein nucleotidyltransferase YdiU (Q57PU1; by sequence model)
- Salmonella dublin (strain CT_02021853): ydiU, Protein nucleotidyltransferase YdiU (B5FJ96; by sequence model)
- Salmonella enteritidis PT4 (strain P125109): ydiU, Protein nucleotidyltransferase YdiU (B5QVV6; by sequence model)
- Salmonella heidelberg (strain SL476): ydiU, Protein nucleotidyltransferase YdiU (B4TGI2; by sequence model)
- Salmonella newport (strain SL254): ydiU, Protein nucleotidyltransferase YdiU (B4T4P0; by sequence model)
- Salmonella paratyphi A (strain AKU_12601): ydiU, Protein nucleotidyltransferase YdiU (B5BA30; by sequence model)
- Salmonella paratyphi A (strain ATCC 9150 / SARB42): ydiU, Protein nucleotidyltransferase YdiU (Q5PH84; by sequence model)
- Salmonella paratyphi B (strain ATCC BAA-1250 / SPB7): ydiU, Protein nucleotidyltransferase YdiU (A9N229; by sequence model)
- Salmonella paratyphi C (strain RKS4594): ydiU, Protein nucleotidyltransferase YdiU (C0Q635; by sequence model)
- Salmonella schwarzengrund (strain CVM19633): ydiU, Protein nucleotidyltransferase YdiU (B4TUG2; by sequence model)
- Salmonella typhi: ydiU, Protein nucleotidyltransferase YdiU (Q8Z6I8; by sequence model)
- Salmonella typhimurium (strain LT2 / SGSC1412 / ATCC 700720): ydiU, Protein nucleotidyltransferase YdiU (Q8ZPS5; physiological direction left-to-right; curator inference; PMID:32966796)
- Shewanella baltica (strain OS155 / ATCC BAA-1091): ydiU, Protein nucleotidyltransferase YdiU (A3D9W6; by sequence model)
- Shewanella baltica (strain OS185): ydiU, Protein nucleotidyltransferase YdiU (A6WTL7; by sequence model)
- Shewanella baltica (strain OS195): ydiU, Protein nucleotidyltransferase YdiU (A9L650; by sequence model)
- Shewanella baltica (strain OS223): ydiU, Protein nucleotidyltransferase YdiU (B8E8D7; by sequence model)
- Shewanella denitrificans (strain OS217 / ATCC BAA-1090 / DSM 15013): ydiU, Protein nucleotidyltransferase YdiU (Q12JH7; by sequence model)
- Shewanella frigidimarina (strain NCIMB 400): ydiU, Protein nucleotidyltransferase YdiU (Q088P6; by sequence model)
- Shewanella halifaxensis (strain HAW-EB4): ydiU, Protein nucleotidyltransferase YdiU (B0TKD7; by sequence model)
- Shewanella loihica (strain ATCC BAA-1088 / PV-4): ydiU, Protein nucleotidyltransferase YdiU (A3Q9I6; by sequence model)
- Shewanella oneidensis (strain ATCC 700550 / JCM 31522 / CIP 106686 / LMG 19005 / NCIMB 14063 / MR-1): ydiU, Protein nucleotidyltransferase YdiU (Q8EJX6; by sequence model)
- Shewanella pealeana (strain ATCC 700345 / ANG-SQ1): ydiU, Protein nucleotidyltransferase YdiU (A8GZ99; by sequence model)
- Shewanella putrefaciens (strain CN-32 / ATCC BAA-453): ydiU, Protein nucleotidyltransferase YdiU (A4YBN4; by sequence model)
- Shewanella sp. (strain ANA-3): ydiU, Protein nucleotidyltransferase YdiU (A0L1Z0; by sequence model)
- Shewanella sp. (strain MR-4): ydiU, Protein nucleotidyltransferase YdiU (Q0HE08; by sequence model)
- Shewanella sp. (strain MR-7): ydiU, Protein nucleotidyltransferase YdiU (Q0I001; by sequence model)
- Shewanella sp. (strain W3-18-1): ydiU, Protein nucleotidyltransferase YdiU (A1RPL0; by sequence model)
- Shigella boydii serotype 18 (strain CDC 3083-94 / BS512): ydiU, Protein nucleotidyltransferase YdiU (B2U355; by sequence model)
- Shigella boydii serotype 4 (strain Sb227): ydiU, Protein nucleotidyltransferase YdiU (Q321G3; by sequence model)
- Shigella flexneri: ydiU, Protein nucleotidyltransferase YdiU (Q83L33; by sequence model)
- Shigella sonnei (strain Ss046): ydiU, Protein nucleotidyltransferase YdiU (Q3Z253; by sequence model)
- Shouchella clausii (strain KSM-K16) (Alkalihalobacillus clausii): ydiU, Protein nucleotidyltransferase YdiU (Q5WIY8; by sequence model)
- Sphingopyxis alaskensis (strain DSM 13593 / LMG 18877 / RB2256) (Sphingomonas alaskensis): ydiU, Protein nucleotidyltransferase YdiU (Q1GSU5; by sequence model)
- Stutzerimonas stutzeri (strain A1501) (Pseudomonas stutzeri): ydiU, Protein nucleotidyltransferase YdiU (A4VRA3; by sequence model)
- Synechococcus elongatus (strain ATCC 33912 / PCC 7942 / FACHB-805) (Anacystis nidulans R2): ydiU, Protein nucleotidyltransferase YdiU (Q8KPU0; by sequence model)
- Synechococcus sp. (strain ATCC 27144 / PCC 6301 / SAUG 1402/1) (Anacystis nidulans): ydiU, Protein nucleotidyltransferase YdiU (Q5N636; by sequence model)
- Synechocystis sp. (strain ATCC 27184 / PCC 6803 / Kazusa): ydiU, Protein nucleotidyltransferase YdiU (P73436; by sequence model)
- Syntrophotalea carbinolica (strain DSM 2380 / NBRC 103641 / GraBd1) (Pelobacter carbinolicus): ydiU, Protein nucleotidyltransferase YdiU (Q3A7T7; by sequence model)
- Teredinibacter turnerae (strain ATCC 39867 / T7901): ydiU, Protein nucleotidyltransferase YdiU (C5BUK5; by sequence model)
- Thermosynechococcus vestitus (strain NIES-2133 / IAM M-273 / BP-1): ydiU, Protein nucleotidyltransferase YdiU (Q8DIF6; by sequence model)
- Thioalkalivibrio sulfidiphilus (strain HL-EbGR7): ydiU, Protein nucleotidyltransferase YdiU (B8GQ83; by sequence model)
- Thiobacillus denitrificans (strain ATCC 25259 / T1): ydiU, Protein nucleotidyltransferase YdiU (Q3SEY2; by sequence model)
- Tolumonas auensis (strain DSM 9187 / NBRC 110442 / TA 4): ydiU, Protein nucleotidyltransferase YdiU (C4LAV8; by sequence model)
- Trichodesmium erythraeum (strain IMS101): ydiU, Protein nucleotidyltransferase YdiU (Q115Q9; by sequence model)
- Trichormus variabilis (strain ATCC 29413 / PCC 7937) (Anabaena variabilis): ydiU, Protein nucleotidyltransferase YdiU (Q3MED4; by sequence model)
- Variovorax paradoxus (strain S110): ydiU, Protein nucleotidyltransferase YdiU (C5CNS8; by sequence model)
- Vibrio atlanticus (strain LGP32) (Vibrio splendidus (strain Mel32)): ydiU, Protein nucleotidyltransferase YdiU (B7VL54; by sequence model)
- Vibrio campbellii (strain ATCC BAA-1116): ydiU, Protein nucleotidyltransferase YdiU (A7MV92; by sequence model)
- Vibrio cholerae serotype O1 (strain ATCC 39315 / El Tor Inaba N16961): ydiU, Protein nucleotidyltransferase YdiU (Q9KQR7; by sequence model)
- Vibrio parahaemolyticus serotype O3:K6 (strain RIMD 2210633): ydiU, Protein nucleotidyltransferase YdiU (Q87R88; by sequence model)
- Vibrio vulnificus (strain CMCP6): ydiU, Protein nucleotidyltransferase YdiU (Q8DG12; by sequence model)
- Vibrio vulnificus (strain YJ016): ydiU, Protein nucleotidyltransferase YdiU (Q7MMI2; by sequence model)
- Xanthomonas campestris pv. campestris (strain 8004): ydiU, Protein nucleotidyltransferase YdiU (Q4UVM9; by sequence model)
- Xanthomonas campestris pv. campestris (strain ATCC 33913 / DSM 3586 / NCPPB 528 / LMG 568 / P 25): ydiU, Protein nucleotidyltransferase YdiU (Q8P8F8; by sequence model)
- Xanthomonas campestris pv. campestris (strain B100): ydiU, Protein nucleotidyltransferase YdiU (B0RS12; by sequence model)
- Xanthomonas citri pv. citri (strain 306): ydiU, Protein nucleotidyltransferase YdiU (Q8PJY5; by sequence model)
- Xanthomonas euvesicatoria pv. vesicatoria (strain 85-10) (Xanthomonas campestris pv. vesicatoria): ydiU, Protein nucleotidyltransferase YdiU (Q3BSE3; by sequence model)
- Xanthomonas oryzae pv. oryzae (strain KACC10331 / KXO85): ydiU, Protein nucleotidyltransferase YdiU (Q5GZ99; by sequence model)
- Xanthomonas oryzae pv. oryzae (strain MAFF 311018): ydiU, Protein nucleotidyltransferase YdiU (Q2P2A9; by sequence model)
- Xanthomonas oryzae pv. oryzae (strain PXO99A): ydiU, Protein nucleotidyltransferase YdiU (B2SHR2; by sequence model)
- Xylella fastidiosa (strain 9a5c): ydiU, Protein nucleotidyltransferase YdiU (Q9PA99; by sequence model)
- Xylella fastidiosa (strain Temecula1 / ATCC 700964): ydiU, Protein nucleotidyltransferase YdiU (Q87A39; by sequence model)
- Yersinia pestis (strain Pestoides F): ydiU, Protein nucleotidyltransferase YdiU (A4TIN1; by sequence model)
- Yersinia pseudotuberculosis serotype I (strain IP32953): ydiU, Protein nucleotidyltransferase YdiU (Q66A11; by sequence model)
- Yersinia pseudotuberculosis serotype IB (strain PB1/+): ydiU, Protein nucleotidyltransferase YdiU (B2K5K6; by sequence model)
- Yersinia pseudotuberculosis serotype O:1b (strain IP 31758): ydiU, Protein nucleotidyltransferase YdiU (A7FHI1; by sequence model)
- Yersinia pseudotuberculosis serotype O:3 (strain YPIII): ydiU, Protein nucleotidyltransferase YdiU (B1JJ37; by sequence model)

Literature: PMID:30270044
